iEcDH1_1363: Cysteine Metabolism
Organism: Escherichia coli DH1
15 reactions and 25 genes.
The model file names no subsystems; reactions are grouped by the subsystem or pathway that their identifiers have in BiGG, VMH, KEGG or MetaCyc, so a group may be only a fragment of its pathway.

reaction | equation | compartment | EC | gene rule | PMID
AMPTASECG: Alanyl aminopeptidase (cys-gly) | Cys Gly + H2O → L-Cysteine + Glycine | cytosol | 3.4.11.2, 3.4.13.18, 3.4.11.23, 3.4.11.1, 3.4.13.- | EcDH1_3370 or EcDH1_2711 or EcDH1_3737 or EcDH1_1145 | -
CYSDS: Cysteine Desulfhydrase | L-Cysteine + H2O → Hydrogen sulfide + Ammonium + Pyruvate | cytosol | 4.4.1.28, 4.4.1.8, 4.4.1.1 | EcDH1_4259 or EcDH1_0691 | -
CYSS: Cysteine synthase | O-Acetyl-L-serine + Hydrogen sulfide → Acetate + L-Cysteine + H+ | cytosol | 2.5.1.47, 2.5.1.65 | EcDH1_1247 or EcDH1_1240 | -
CYSDDS: D-cysteine desulfhydrase | D-Cysteine + H2O → Hydrogen sulfide + Ammonium + Pyruvate | cytosol | 4.4.1.15 | EcDH1_1727 | -
CYSSADS: L-cysteine sulfinic acid desulfurase | 3-Sulfino-L-alanine + 2 H+ → L-Alanine + Sulfur dioxide | cytosol | 4.1.1.12, 4.4.1.1 | EcDH1_0878 | -
MCPST: 3-mercaptopyruvate sulfurtransferase | Hydrogen cyanide + Mercaptopyruvate → H+ + Pyruvate + Thiocyanate | cytosol | 2.8.1.2 | EcDH1_1147 | -
SADT2: Sulfate adenyltransferase | ATP + GTP + H2O + Sulfate → Adenosine 5'-phosphosulfate + GDP + Phosphate + Diphosphate | cytosol | 2.7.7.4 | EcDH1_0937 and EcDH1_0936 | -
ADSK: Adenylyl-sulfate kinase | Adenosine 5'-phosphosulfate + ATP → ADP + H+ + 3'-Phosphoadenylyl sulfate | cytosol | 2.7.1.25 | EcDH1_0938 | -
PAPSR: Phosphoadenylyl-sulfate reductase (thioredoxin) | 3'-Phosphoadenylyl sulfate + Reduced thioredoxin → 2 H+ + Adenosine 3',5'-bisphosphate + Sulfite + Oxidized thioredoxin | cytosol | 1.8.4.8 | (EcDH1_0926 and EcDH1_1086) or (EcDH1_0926 and EcDH1_4196) | -
BPNT: 3',5'-bisphosphate nucleotidase | H2O + Adenosine 3',5'-bisphosphate → AMP + Phosphate | cytosol | 3.1.3.7, 3.1.3.97 | EcDH1_3778 | -
SULR: Sulfite reductase (NADPH2) | 5 H+ + 3 Nicotinamide adenine dinucleotide phosphate - reduced + Sulfite → 3 H2O + Hydrogen sulfide + 3 Nicotinamide adenine dinucleotide phosphate | cytosol | 1.8.1.2 | EcDH1_0925 and EcDH1_0924 | -
PAPSR2: Phosphoadenylyl-sulfate reductase (glutaredoxin) | Glutaredoxin (reduced) + 3'-Phosphoadenylyl sulfate → Glutaredoxin (oxidized) + 2 H+ + Adenosine 3',5'-bisphosphate + Sulfite | cytosol | 1.8.4.8 | (EcDH1_0926 and EcDH1_2793) or (EcDH1_0926 and EcDH1_2582) or (EcDH1_0926 and EcDH1_1986) or (EcDH1_0926 and EcDH1_0095) | -
SERAT: Serine O-acetyltransferase | Acetyl-CoA + L-Serine ⇌ O-Acetyl-L-serine + Coenzyme A | cytosol | 2.3.1.30 | EcDH1_0098 | -
SLCYSS: O-acetyl-L-serine sulfhydrylase | O-Acetyl-L-serine + Thiosulfate → Acetate + S-Sulfo-L-cysteine | cytosol | 2.5.1.47 | EcDH1_1240 | -
SCYSSL: S-sulfo-L-cysteine sulfite lyase | 2 Reduced glutathione + S-Sulfo-L-cysteine → L-Cysteine + Oxidized glutathione + H+ + Sulfite | cytosol | - | - | -